Glutathione S-transferase A5 (GSTA5, UniProt Q7RTV2)

Organism: Homo sapiens
EC: 2.5.1.18
Copies in the complex: 2

Reactions catalysed:
Aldophosphamide + Glutathione => 4-Glutathionyl cyclophosphamide + Water